Caption: Pathway map showing myocardial genes significantly (DE ≥ 0.950) upregulated (pink) or downregulated (green) compared to controls in valine, leucine, and isoleucine degradation pathways identified by IPA.
Paper: Energy Metabolic Re-Programming in the Hypertrophied and Early Stage Failing Heart: A Multi-systems Approach. Ling Lai, et al. Circ Heart Fail. ;7(6):1022-1031. PMC4241130, F3
Pathway figure: Energy Metabolic Re-Programming in the Hypertrophied and Early Stage Failing Heart: A Multi-systems Approach
